Curated chemical-gene interactions, Comparative Toxicogenomics Database (part 2 of 3)
Organism: Homo sapiens

- the compound promotes the reaction [miglustat inhibits the reaction [CFTR protein mutant form inhibits the reaction [[Colforsin co-treated with Genistein] results in increased transport of Iodides]]] (PMID 18230692)
- the compound promotes the reaction [miglustat results in increased activity of CFTR protein mutant form] (PMID 18230692)
- the compound promotes the reaction [COL6A3 gene mutant form results in increased susceptibility to Rotenone] (PMID 18435905)
- [the compound results in increased activity of CREB3L1 protein] which results in increased expression of VEGFA mRNA (PMID 23383089)
- Drugs, Chinese Herbal promotes the reaction [the compound results in increased expression of CRYZ mRNA] (PMID 19442820)
- caffeic acid promotes the reaction [the compound results in decreased expression of CTF1 mRNA] (PMID 19442820)
- Drugs, Chinese Herbal promotes the reaction [the compound results in decreased expression of CTF1 mRNA] (PMID 19442820)
- [the compound co-treated with 4-methoxycinnamate methyl ester] results in decreased expression of CTF1 mRNA (PMID 19442820)
- the compound inhibits the reaction [Cadmium Chloride results in increased cleavage of CTSL protein] (PMID 25639782)
- 4-methoxycinnamate methyl ester promotes the reaction [the compound results in decreased expression of CXCL2 mRNA] (PMID 19442820)
- caffeic acid promotes the reaction [the compound results in decreased expression of CXCL2 mRNA] (PMID 19442820)
- Drugs, Chinese Herbal promotes the reaction [the compound results in decreased expression of CXCL2 mRNA] (PMID 19442820)
- NR1I2 protein inhibits the reaction [the compound inhibits the reaction [Rifampin results in increased expression of CYP3A4 mRNA]] (PMID 25616597)
- the compound inhibits the reaction [Rifampin results in increased expression of CYP3A4 mRNA] (PMID 25616597)
- 4-methoxycinnamate methyl ester promotes the reaction [the compound results in decreased expression of DAP mRNA] (PMID 19442820)
- caffeic acid promotes the reaction [the compound results in decreased expression of DAP mRNA] (PMID 19442820)
- Drugs, Chinese Herbal promotes the reaction [the compound results in decreased expression of DAP mRNA] (PMID 19442820)
- DDIT3 results in decreased susceptibility to the compound (PMID 20022965)
- demethoxycurcumin analog inhibits the reaction [the compound results in increased expression of DDIT3 protein] (PMID 26264395)
- Doxorubicin inhibits the reaction [the compound results in increased expression of DDIT3 protein] (PMID 16298333)
- EIF2AK3 promotes the reaction [the compound results in increased expression of DDIT3 protein] (PMID 27358234)
- [imeglimin co-treated with Glucose] promotes the reaction [the compound results in increased expression of DDIT3 mRNA] (PMID 34588186)
- Luteolin inhibits the reaction [the compound results in increased expression of DDIT3 mRNA] (PMID 32407927)
- Luteolin inhibits the reaction [the compound results in increased expression of DDIT3 protein] (PMID 32407927)
- Quercetin inhibits the reaction [the compound results in increased expression of DDIT3 mRNA] (PMID 19428936)
- the compound promotes the reaction [DDIT3 protein binds to LCN2 promoter] (PMID 22800509)
- the compound promotes the reaction [pterostilbene results in increased expression of DDIT3 protein] (PMID 25341683)
- the compound results in increased expression of and affects the localization of DDIT3 protein (PMID 22800509, 35033536)
- DIABLO protein affects the susceptibility to the compound (PMID 16382148)
- 4-methoxycinnamate methyl ester promotes the reaction [the compound results in decreased expression of DNAJB11 mRNA] (PMID 19442820)
- caffeic acid promotes the reaction [the compound results in decreased expression of DNAJB11 mRNA] (PMID 19442820)
- [DNAJB11 protein results in decreased transport of Calcium] which results in increased susceptibility to the compound (PMID 26085089)
- [DNAJC3 protein results in decreased transport of Calcium] which results in increased susceptibility to the compound (PMID 26085089)
- 4-methoxycinnamate methyl ester promotes the reaction [the compound results in increased expression of DPYSL4 mRNA] (PMID 19442820)
- caffeic acid promotes the reaction [the compound results in increased expression of DPYSL4 mRNA] (PMID 19442820)
- Drugs, Chinese Herbal promotes the reaction [the compound results in increased expression of DPYSL4 mRNA] (PMID 19442820)
- the compound inhibits the reaction [EGF protein affects the localization of PRKCB protein] (PMID 17991733)
- Doxorubicin promotes the reaction [the compound results in increased phosphorylation of EIF2A protein] (PMID 16298333)
- the compound promotes the reaction [Cadmium Chloride results in increased expression of and results in increased phosphorylation of EIF2A protein] (PMID 32783891)
- 1-(1-methanesulfonylpiperidin-4-yl)-3-(4-trifluoromethoxyphenyl)urea inhibits the reaction [the compound results in increased phosphorylation of EIF2AK3 protein] (PMID 23576437)
- 2-(4-chlorophenoxy)-N-(4-(2-(4-chlorophenoxy)acetamido)cyclohexyl)acetamide promotes the reaction [the compound results in increased phosphorylation of EIF2AK3 protein] (PMID 23741617)
- demethoxycurcumin analog inhibits the reaction [the compound results in increased phosphorylation of EIF2AK3 protein] (PMID 26264395)
- EIF2AK3 mutant form inhibits the reaction [the compound results in increased phosphorylation of EIF2S1 protein] (PMID 20022965)
- EIF2AK3 promotes the reaction [the compound results in increased expression of HSPA5 protein] (PMID 27358234)
- the compound promotes the reaction [pterostilbene results in increased phosphorylation of EIF2AK3 protein] (PMID 25341683)
- 1-(1-methanesulfonylpiperidin-4-yl)-3-(4-trifluoromethoxyphenyl)urea inhibits the reaction [the compound results in increased phosphorylation of EIF2S1 protein] (PMID 23576437)
- Luteolin inhibits the reaction [the compound results in increased phosphorylation of EIF2S1 protein] (PMID 32407927)
- EIF5A protein affects the susceptibility to the compound (PMID 20376341)
- 4-methoxycinnamate methyl ester promotes the reaction [the compound results in decreased expression of ELMO2 mRNA] (PMID 19442820)
- caffeic acid promotes the reaction [the compound results in decreased expression of ELMO2 mRNA] (PMID 19442820)
- Drugs, Chinese Herbal promotes the reaction [the compound results in decreased expression of ELMO2 mRNA] (PMID 19442820)
- caffeic acid promotes the reaction [the compound results in increased expression of ERF mRNA] (PMID 19442820)
- Drugs, Chinese Herbal promotes the reaction [the compound results in increased expression of ERF mRNA] (PMID 19442820)
- 1-(1-methanesulfonylpiperidin-4-yl)-3-(4-trifluoromethoxyphenyl)urea inhibits the reaction [the compound results in increased phosphorylation of ERN1 protein] (PMID 23576437)
- 4-phenylbutyric acid inhibits the reaction [the compound results in increased expression of ERN1 protein] (PMID 23885834)
- demethoxycurcumin analog inhibits the reaction [the compound results in increased phosphorylation of ERN1 protein] (PMID 26264395)
- EUK-134 inhibits the reaction [the compound results in increased expression of ERN1 protein] (PMID 23885834)
- Luteolin inhibits the reaction [the compound results in increased expression of and results in increased phosphorylation of ERN1 protein] (PMID 32407927)
- [the compound affects the splicing of ERN1 mRNA] which results in increased expression of ERN1 protein alternative form (PMID 27587023, 27587023)
- the compound results in increased expression of and results in increased phosphorylation of ERN1 protein (PMID 32407927)
- 2-(4-chlorophenoxy)-N-(4-(2-(4-chlorophenoxy)acetamido)cyclohexyl)acetamide inhibits the reaction [the compound results in increased expression of ERO1A protein] (PMID 35964836)
- 4-methoxycinnamate methyl ester promotes the reaction [the compound results in decreased expression of FLRT2 mRNA] (PMID 19442820)
- caffeic acid promotes the reaction [the compound results in decreased expression of FLRT2 mRNA] (PMID 19442820)
- Drugs, Chinese Herbal promotes the reaction [the compound results in decreased expression of FLRT2 mRNA] (PMID 19442820)
- the compound results in increased expression of and results in increased splicing of FLT1 mRNA (PMID 38748041)
- 4-methoxycinnamate methyl ester promotes the reaction [the compound results in decreased expression of FLT4 mRNA] (PMID 19442820)
- caffeic acid promotes the reaction [the compound results in decreased expression of FLT4 mRNA] (PMID 19442820)
- Drugs, Chinese Herbal promotes the reaction [the compound results in decreased expression of FLT4 mRNA] (PMID 19442820)
- 4-methoxycinnamate methyl ester promotes the reaction [the compound results in decreased expression of GSR mRNA] (PMID 19442820)
- caffeic acid promotes the reaction [the compound results in decreased expression of GSR mRNA] (PMID 19442820)
- Drugs, Chinese Herbal promotes the reaction [the compound results in decreased expression of GSR mRNA] (PMID 19442820)
- Drugs, Chinese Herbal promotes the reaction [the compound results in increased expression of HDGF mRNA] (PMID 19442820)
- the compound promotes the reaction [HNF4A protein binds to NR1I2 promoter] (PMID 25616597)
- benzyloxycarbonylleucyl-leucyl-leucine aldehyde promotes the reaction [the compound affects the localization of HNRNPA1 protein] (PMID 23106379)
- the compound promotes the reaction [HNRNPA1 protein binds to SREBF1 5' UTR] (PMID 23106379)
- 4-methoxycinnamate methyl ester promotes the reaction [the compound results in decreased expression of HSP90B1 mRNA] (PMID 19442820)
- caffeic acid promotes the reaction [the compound results in decreased expression of HSP90B1 mRNA] (PMID 19442820)
- Drugs, Chinese Herbal promotes the reaction [the compound results in decreased expression of HSP90B1 mRNA] (PMID 19442820)
- 2-(4-morpholinyl)-8-phenyl-4H-1-benzopyran-4-one inhibits the reaction [the compound results in increased expression of HSPA5 mRNA] (PMID 19428936)
- demethoxycurcumin analog inhibits the reaction [the compound results in increased expression of HSPA5 protein] (PMID 26264395)
- Doxorubicin inhibits the reaction [the compound results in increased expression of HSPA5 protein] (PMID 16298333)
- [HSPA5 protein results in decreased transport of Calcium] which results in increased susceptibility to the compound (PMID 26085089)
- Quercetin inhibits the reaction [the compound results in increased expression of HSPA5 mRNA] (PMID 19428936)
- Quercetin inhibits the reaction [the compound results in increased expression of HSPA5 protein] (PMID 19428936)
- the compound promotes the reaction [Cadmium Chloride results in increased expression of HSPA5 mRNA] (PMID 32783891)
- the compound promotes the reaction [Cadmium Chloride results in increased expression of HSPA5 protein] (PMID 32783891)
- the compound promotes the reaction [pterostilbene results in increased expression of HSPA5 protein] (PMID 25341683)
- ursodoxicoltaurine inhibits the reaction [the compound results in increased expression of HSPA5 protein] (PMID 12198651)
- Wortmannin inhibits the reaction [the compound results in increased expression of HSPA5 mRNA] (PMID 19428936)
- 4-methoxycinnamate methyl ester promotes the reaction [the compound results in increased expression of HSPE1 mRNA] (PMID 19442820)
- caffeic acid promotes the reaction [the compound results in increased expression of HSPE1 mRNA] (PMID 19442820)
- Drugs, Chinese Herbal promotes the reaction [the compound results in increased expression of HSPE1 mRNA] (PMID 19442820)
- 4-methoxycinnamate methyl ester promotes the reaction [the compound results in decreased expression of IL21R mRNA] (PMID 19442820)
- caffeic acid promotes the reaction [the compound results in decreased expression of IL21R mRNA] (PMID 19442820)
- Drugs, Chinese Herbal promotes the reaction [the compound results in decreased expression of IL21R mRNA] (PMID 19442820)
- the compound promotes the reaction [Lipopolysaccharides results in increased expression of IL6 mRNA] (PMID 20682585)
- the compound inhibits the reaction [Glucose results in increased secretion of INS protein alternative form] (PMID 31776611)
- the compound inhibits the reaction [ferric ammonium citrate inhibits the reaction [Palmitic Acid inhibits the reaction [INS1 protein results in increased uptake of 2-(N-(7-nitrobenz-2-oxa-1,3-diazol-4-yl)amino)-2-deoxyglucose]]] (PMID 32283200)
- the compound inhibits the reaction [NCOA4 protein inhibits the reaction [Palmitic Acid inhibits the reaction [INS1 protein results in increased uptake of 2-(N-(7-nitrobenz-2-oxa-1,3-diazol-4-yl)amino)-2-deoxyglucose]]] (PMID 32283200)
- the compound affects the phosphorylation of and results in decreased expression of IRS1 protein (PMID 22378314)
- [the compound co-treated with 4-methoxycinnamate methyl ester] results in increased expression of KIF15 mRNA (PMID 19442820)
- [the compound co-treated with caffeic acid] results in increased expression of KIF15 mRNA (PMID 19442820)
- [the compound co-treated with Drugs, Chinese Herbal] results in increased expression of KIF15 mRNA (PMID 19442820)
- 4-methoxycinnamate methyl ester promotes the reaction [the compound results in increased expression of KIF20B mRNA] (PMID 19442820)
- caffeic acid promotes the reaction [the compound results in increased expression of KIF20B mRNA] (PMID 19442820)
- Drugs, Chinese Herbal promotes the reaction [the compound results in increased expression of KIF20B mRNA] (PMID 19442820)
- 4-methoxycinnamate methyl ester inhibits the reaction [the compound results in increased expression of KIF2C mRNA] (PMID 19442820)
- caffeic acid inhibits the reaction [the compound results in increased expression of KIF2C mRNA] (PMID 19442820)
- Drugs, Chinese Herbal inhibits the reaction [the compound results in increased expression of KIF2C mRNA] (PMID 19442820)
- the compound results in increased expression of and results in increased secretion of LCN2 protein (PMID 22800509)
- [the compound co-treated with Colforsin] results in increased secretion of LYZ protein (PMID 15234967)
- the compound promotes the reaction [Cadmium Chloride results in increased expression of MAP1LC3B protein modified form] (PMID 25639782)
- [the compound co-treated with 4-methoxycinnamate methyl ester] results in decreased expression of MAP2K5 mRNA (PMID 19442820)
- [the compound co-treated with caffeic acid] results in decreased expression of MAP2K5 mRNA (PMID 19442820)
- [the compound co-treated with Drugs, Chinese Herbal] results in decreased expression of MAP2K5 mRNA (PMID 19442820)
- [1,2-bis(2-aminophenoxy)ethane N,N,N',N'-tetraacetic acid acetoxymethyl ester co-treated with Genistein] inhibits the reaction [the compound promotes the reaction [Homocysteine results in increased phosphorylation of MAPK1 protein]] (PMID 16251475)
- 2-(4-morpholinyl)-8-phenyl-4H-1-benzopyran-4-one inhibits the reaction [the compound results in increased phosphorylation of MAPK1 protein] (PMID 15339911)
- Genistein inhibits the reaction [the compound promotes the reaction [Homocysteine results in increased phosphorylation of MAPK1 protein]] (PMID 16251475)
- the compound promotes the reaction [Homocysteine results in increased phosphorylation of MAPK1 protein] (PMID 16251475)
- [1,2-bis(2-aminophenoxy)ethane N,N,N',N'-tetraacetic acid acetoxymethyl ester co-treated with Genistein] inhibits the reaction [the compound promotes the reaction [Homocysteine results in increased phosphorylation of MAPK3 protein]] (PMID 16251475)
- 2-(4-morpholinyl)-8-phenyl-4H-1-benzopyran-4-one inhibits the reaction [the compound results in increased phosphorylation of MAPK3 protein] (PMID 15339911)
- Genistein inhibits the reaction [the compound promotes the reaction [Homocysteine results in increased phosphorylation of MAPK3 protein]] (PMID 16251475)
- the compound promotes the reaction [Homocysteine results in increased phosphorylation of MAPK3 protein] (PMID 16251475)
- 4-methoxycinnamate methyl ester promotes the reaction [the compound results in decreased expression of MAX mRNA] (PMID 19442820)
- Drugs, Chinese Herbal promotes the reaction [the compound results in decreased expression of MAX mRNA] (PMID 19442820)
- 4-methoxycinnamate methyl ester promotes the reaction [the compound results in decreased expression of MFN1 mRNA] (PMID 19442820)
- caffeic acid promotes the reaction [the compound results in decreased expression of MFN1 mRNA] (PMID 19442820)
- Drugs, Chinese Herbal promotes the reaction [the compound results in decreased expression of MFN1 mRNA] (PMID 19442820)
- 4-methoxycinnamate methyl ester promotes the reaction [the compound results in decreased expression of MRPL45 mRNA] (PMID 19442820)
- caffeic acid promotes the reaction [the compound results in decreased expression of MRPL45 mRNA] (PMID 19442820)
- Drugs, Chinese Herbal promotes the reaction [the compound results in decreased expression of MRPL45 mRNA] (PMID 19442820)
- 4-methoxycinnamate methyl ester promotes the reaction [the compound results in decreased expression of MRRF mRNA] (PMID 19442820)
- caffeic acid promotes the reaction [the compound results in decreased expression of MRRF mRNA] (PMID 19442820)
- Drugs, Chinese Herbal promotes the reaction [the compound results in decreased expression of MRRF mRNA] (PMID 19442820)
- the compound promotes the reaction [PPP3CA protein results in decreased phosphorylation of NFATC1 protein] (PMID 10898953)
- [imeglimin co-treated with Glucose] promotes the reaction [the compound results in increased expression of NFE2L2 mRNA] (PMID 34588186)
- the compound inhibits the reaction [sodium arsenite results in increased activity of NFE2L2 protein] (PMID 20805060)
- pregna-4,17-diene-3,16-dione inhibits the reaction [the compound results in decreased expression of NR1I2 mRNA] (PMID 25616597)
- [Orlistat co-treated with the compound] results in increased cleavage of PARP1 protein (PMID 17283163)
- 4-methoxycinnamate methyl ester promotes the reaction [the compound results in decreased expression of PDCD10 mRNA] (PMID 19442820)
- caffeic acid promotes the reaction [the compound results in decreased expression of PDCD10 mRNA] (PMID 19442820)
- Drugs, Chinese Herbal promotes the reaction [the compound results in decreased expression of PDCD10 mRNA] (PMID 19442820)
- [the compound co-treated with 4-methoxycinnamate methyl ester] results in increased expression of PLK1 mRNA (PMID 19442820)
- [the compound co-treated with caffeic acid] results in increased expression of PLK1 mRNA (PMID 19442820)
- [the compound co-treated with Drugs, Chinese Herbal] results in increased expression of PLK1 mRNA (PMID 19442820)
- 4-methoxycinnamate methyl ester promotes the reaction [the compound results in increased expression of PLK4 mRNA] (PMID 19442820)
- caffeic acid promotes the reaction [the compound results in increased expression of PLK4 mRNA] (PMID 19442820)
- Drugs, Chinese Herbal promotes the reaction [the compound results in increased expression of PLK4 mRNA] (PMID 19442820)
- Cycloheximide inhibits the reaction [the compound results in increased expression of PMAIP1 protein] (PMID 17216584)
- [4-methylene-2-octyl-5-oxofuran-3-carboxylic acid co-treated with the compound] results in increased expression of PPP1R15A mRNA (PMID 17283163)
- Cycloheximide inhibits the reaction [the compound results in increased expression of PPP1R15A protein] (PMID 29109149)
- [imeglimin co-treated with Glucose] promotes the reaction [the compound results in increased expression of PPP1R15A mRNA] (PMID 34588186)
- [cypermethrin results in decreased activity of PPP3CA protein] which results in decreased susceptibility to the compound (PMID 10898953)
- [Tacrolimus results in decreased activity of PPP3CA protein] which results in decreased susceptibility to the compound (PMID 10898953)
- 4-methoxycinnamate methyl ester promotes the reaction [the compound results in decreased expression of PRDX5 mRNA] (PMID 19442820)
- caffeic acid promotes the reaction [the compound results in decreased expression of PRDX5 mRNA] (PMID 19442820)
- Drugs, Chinese Herbal promotes the reaction [the compound results in decreased expression of PRDX5 mRNA] (PMID 19442820)
- 4-methoxycinnamate methyl ester promotes the reaction [the compound results in decreased expression of PTGS2 mRNA] (PMID 19442820)
- caffeic acid promotes the reaction [the compound results in decreased expression of PTGS2 mRNA] (PMID 19442820)
- Drugs, Chinese Herbal promotes the reaction [the compound results in decreased expression of PTGS2 mRNA] (PMID 19442820)
- the compound promotes the reaction [Cadmium Chloride results in increased expression of PTGS2 mRNA] (PMID 32783891)
- the compound promotes the reaction [Cadmium Chloride results in increased expression of PTGS2 protein] (PMID 32783891)
- 4-methoxycinnamate methyl ester promotes the reaction [the compound results in decreased expression of PTX3 mRNA] (PMID 19442820)
- caffeic acid promotes the reaction [the compound results in decreased expression of PTX3 mRNA] (PMID 19442820)
- Drugs, Chinese Herbal promotes the reaction [the compound results in decreased expression of PTX3 mRNA] (PMID 19442820)
- 4-methoxycinnamate methyl ester promotes the reaction [the compound results in increased expression of SCN2A mRNA] (PMID 19442820)

Compound: Thapsigargin (MeSH D019284)
